Pravastatin Action Pathway
Source: PathBank, through Pathway Commons. Organism: Homo sapiens.
Genes (23): ACAT1, ACAT2, CYP51A1, DHCR24, EBP, FDFT1, FDPS, GGPS1, HMGCR, HMGCS2, HSD17B7, IDI1, LIPA, LSS, MSMO1, MVD, MVK, NSDHL, PMVK, SC5D, SOAT1, SQLE, TM7SF2
Small molecules (35): (3S)-3-hydroxy-3-methylglutaryl-CoA; (R)-5-diphosphomevalonic acid; (R)-5-phosphomevalonic acid; (S)-2,3-epoxysqualene; 14-demethyllanosterol; 2-trans,6-trans-farnesyl diphosphate; 24,25-dihydrolanosterol; 3-Keto-4-methylzymosterol; 4,4-Dimethyl-5a-cholesta-8-en-3b-ol; 4,4-dimethyl-5alpha-cholesta-8,14,24-trien-3beta-ol; 4a-Carboxy-4b-methyl-5a-cholesta-8,24-dien-3b-ol; 4alpha-methylzymosterol; 5alpha-cholest-7-en-3beta-ol; 5alpha-cholest-8-en-3beta-ol; 5alpha-cholesta-7,24-dien-3beta-ol; 7-dehydrodesmosterol; 8-Dehydrocholesterol; Coenzyme A; acetoacetyl-CoA; acetyl-CoA; calciol; cholesta-5,7-dien-3beta-ol; cholesterol; cholesteryl ester; desmosterol; formic acid; geranyl diphosphate; hexadecanoic acid; isopentenyl diphosphate; lanosterol; mevalonic acid; prenyl diphosphate; squalene; water; zymosterol
Pathway Commons derived these pairs by rule from the database's reactions. Any PMIDs belong to those reactions, and may not test the pair.

Binary relations derived from the pathway's reactions:
ACAT1 catalyses a step that precedes the step catalysed by ACAT2 [PMID 5725512, 15733928, 17371050]; HMGCS2 [PMID 676035, 3709573, 5725512, 7893153, 11479731, 17371050].
ACAT2 catalyses a step that precedes the step catalysed by ACAT1 [PMID 5725512, 15733928, 17371050]; HMGCS2 [PMID 1358203, 7893153, 15733928].
CYP51A1 catalyses a step that precedes the step catalysed by TM7SF2 [PMID 2007571, 3771545, 8619637, 11969204, 12618959, 16784888 and 1 more].
DHCR24 catalyses a step that precedes the step catalysed by CYP51A1, MSMO1; EBP [PMID 10391218, 10391219, 11519011, 14404284, 17984220, 19520779 and 2 more]; SC5D [PMID 3037232, 10344195, 10786622, 11519011, 12189593, 17984220 and 2 more].
EBP catalyses a step that precedes the step catalysed by DHCR24 [PMID 3037232, 9894009, 10391219, 11519011, 12133002, 17984220 and 2 more]; SC5D [PMID 2422166, 3997841, 9291139, 9894009, 10344195, 10391218 and 8 more].
FDFT1 catalyses a step that precedes the step catalysed by SQLE [PMID 7864626, 10666321, 10896663].
FDPS catalyses a step that precedes the step catalysed by GGPS1 [PMID 7295734, 9741684, 10026212, 16684881, 16698791, 33246356].
GGPS1 catalyses a step that precedes the step catalysed by FDPS [PMID 7295734, 9741684, 10026212, 16684881, 16698791, 33246356].
HMGCS2 catalyses a step that precedes the step catalysed by ACAT1 [PMID 676035, 3709573, 5725512, 7893153, 11479731, 17371050]; ACAT2 [PMID 1358203, 7893153, 15733928].
LSS catalyses a step that precedes the step catalysed by CYP51A1 [PMID 2007571, 3771545, 5918048, 8593458, 8619637, 11969204 and 2 more]; DHCR24 [PMID 1577721, 3356951, 3746668, 5918048, 8593458, 14404284 and 3 more].
MSMO1 catalyses a step that precedes the step catalysed by NSDHL [PMID 240818, 4401584, 7228857, 8663358, 10710235, 12829805 and 1 more].
MVD catalyses a step that precedes the step catalysed by FDPS [PMID 7295734, 8188698, 8626466, 9741684, 10026212, 16684881 and 2 more]; GGPS1 [PMID 6833883, 8626466, 9741684, 10026212, 16684881, 16698791 and 6 more].
NSDHL catalyses a step that precedes the step catalysed by HSD17B7 [PMID 4401584, 10710235, 11969204, 12829805, 14506130].
SC5D catalyses a step that precedes the step catalysed by DHCR24, EBP.
SQLE catalyses a step that precedes the step catalysed by LSS [PMID 5918048, 8593458, 10666321, 14766201].
TM7SF2 catalyses a step that precedes the step catalysed by DHCR24; MSMO1 [PMID 16784888].
4a-Carboxy-4b-methyl-5a-cholesta-8,24-dien-3b-ol is consumed under control of NSDHL.
Coenzyme A is consumed under control of ACAT1, ACAT2.
Each of acetoacetyl-CoA, acetyl-CoA is consumed under control of ACAT1, ACAT2, HMGCS2.
water is consumed under control of HMGCS2.
squalene is consumed under control of SQLE [PMID 10666321].
(S)-2,3-epoxysqualene is consumed under control of LSS [PMID 5918048, 8593458, 14766201, 17925399, 17925400, 18830876 and 1 more].
(3S)-3-hydroxy-3-methylglutaryl-CoA is consumed under control of HMGCR [PMID 2991281, 6833883, 17015489, 18216769].
hexadecanoic acid is consumed under control of LIPA, SOAT1.
(R)-5-diphosphomevalonic acid is consumed under control of MVD [PMID 6833883, 8188698, 8626466, 17015489, 18216769].
prenyl diphosphate is consumed under control of FDPS, GGPS1 [PMID 9741684, 10026212, 16684881, 33246356]; IDI1.
cholesterol is consumed under control of DHCR24, LIPA; SOAT1 [PMID 8049197, 8407899, 9020103, 9756920, 9857049, 10438503 and 4 more].
5alpha-cholesta-7,24-dien-3beta-ol is consumed under control of DHCR24 [PMID 3037232, 11519011, 17984220, 19520779, 19520780].
lanosterol is consumed under control of CYP51A1 [PMID 2007571, 3771545, 8619637, 11969204, 18694951, 20149798]; DHCR24 [PMID 1577721, 3356951, 3746668, 14404284, 23050906, 24095826].
isopentenyl diphosphate is consumed under control of FDPS, GGPS1, IDI1.
5alpha-cholest-7-en-3beta-ol is consumed under control of DHCR24; EBP [PMID 11111101]; SC5D [PMID 10344195, 10786622, 12189593, 12812989, 14404284, 26114596].
geranyl diphosphate is consumed under control of FDPS, GGPS1 [PMID 9741684, 10026212, 16684881].
2-trans,6-trans-farnesyl diphosphate is consumed under control of FDFT1.
(R)-5-phosphomevalonic acid is consumed under control of PMVK.
desmosterol is consumed under control of DHCR24 [PMID 6833883, 11519011, 17015489, 17984220, 18216769, 19520779 and 2 more].
cholesta-5,7-dien-3beta-ol is consumed under control of DHCR24, EBP, SC5D.
4,4-dimethyl-5alpha-cholesta-8,14,24-trien-3beta-ol is consumed under control of TM7SF2 [PMID 12618959, 16784888].
zymosterol is consumed under control of DHCR24 [PMID 11519011, 14404284, 17984220, 19520779, 19520780, 26114596]; EBP [PMID 2422166, 9894009, 10391218, 10391219, 12133002].
14-demethyllanosterol is consumed under control of DHCR24, MSMO1.
mevalonic acid is consumed under control of MVK [PMID 9392419].
Each of 7-dehydrodesmosterol, 24,25-dihydrolanosterol is consumed under control of DHCR24.
3-Keto-4-methylzymosterol is consumed under control of HSD17B7.
4a-Carboxy-4b-methyl-5a-cholesta-8,24-dien-3b-ol is used to produce 3-Keto-4-methylzymosterol.
Coenzyme A is used to produce acetyl-CoA.
acetoacetyl-CoA is used to produce (3S)-3-hydroxy-3-methylglutaryl-CoA, Coenzyme A, acetyl-CoA.
acetyl-CoA is used to produce (3S)-3-hydroxy-3-methylglutaryl-CoA, Coenzyme A, acetoacetyl-CoA.
water is used to produce (3S)-3-hydroxy-3-methylglutaryl-CoA, Coenzyme A.
squalene is used to produce (S)-2,3-epoxysqualene [PMID 1964954, 10666321].
(S)-2,3-epoxysqualene is used to produce lanosterol [PMID 5918048, 8593458, 14766201, 17925399, 17925400, 18830876 and 1 more].
(3S)-3-hydroxy-3-methylglutaryl-CoA is used to produce Coenzyme A, mevalonic acid.
hexadecanoic acid is used to produce cholesteryl ester, water.
(R)-5-diphosphomevalonic acid is used to produce isopentenyl diphosphate.
prenyl diphosphate is used to produce isopentenyl diphosphate; geranyl diphosphate [PMID 9741684, 10026212, 16684881, 33246356].
cholesterol is used to produce water; cholesteryl ester [PMID 4335615, 4340992, 8049197, 8407899, 9756920, 9829992 and 7 more]; desmosterol [PMID 11111101].
5alpha-cholesta-7,24-dien-3beta-ol is used to produce 5alpha-cholest-7-en-3beta-ol [PMID 7946524, 17984220, 19520779, 19520780]; 7-dehydrodesmosterol [PMID 3997841, 10344195, 12189593, 12812989].
lanosterol is used to produce 4,4-dimethyl-5alpha-cholesta-8,14,24-trien-3beta-ol [PMID 2007571, 3771545, 7946524, 8619637, 10405341, 11111101 and 2 more]; 24,25-dihydrolanosterol [PMID 14404284, 23050906, 24095826]; formic acid.
isopentenyl diphosphate is used to produce 2-trans,6-trans-farnesyl diphosphate, geranyl diphosphate, prenyl diphosphate.
5alpha-cholest-7-en-3beta-ol is used to produce 5alpha-cholesta-7,24-dien-3beta-ol [PMID 7946524]; 5alpha-cholest-8-en-3beta-ol [PMID 4475632, 5810070, 11111101, 12133002]; cholesta-5,7-dien-3beta-ol [PMID 10344195, 12189593, 12812989, 14404284, 26114596].
geranyl diphosphate is used to produce 2-trans,6-trans-farnesyl diphosphate.
2-trans,6-trans-farnesyl diphosphate is used to produce squalene.
(R)-5-phosphomevalonic acid is used to produce (R)-5-diphosphomevalonic acid.
desmosterol is used to produce cholesterol [PMID 6833883, 11111101, 11519011, 17015489, 17984220, 18216769 and 2 more].
cholesta-5,7-dien-3beta-ol is used to produce 5alpha-cholest-7-en-3beta-ol, 7-dehydrodesmosterol, 8-Dehydrocholesterol, calciol; cholesterol [PMID 9465114, 14404284, 15670717, 26114596].
4,4-dimethyl-5alpha-cholesta-8,14,24-trien-3beta-ol is used to produce 14-demethyllanosterol [PMID 7946524, 9878250, 11969204, 12618959, 16784888].
zymosterol is used to produce 5alpha-cholesta-7,24-dien-3beta-ol [PMID 2422166, 10391218, 10391219]; 5alpha-cholest-8-en-3beta-ol [PMID 9291139, 9638657, 11519011, 12162789, 14404284, 17984220 and 3 more].
14-demethyllanosterol is used to produce 4a-Carboxy-4b-methyl-5a-cholesta-8,24-dien-3b-ol [PMID 6299366, 7430141, 14653780]; 4,4-Dimethyl-5a-cholesta-8-en-3b-ol.
4alpha-methylzymosterol is used to produce zymosterol [PMID 11108725].
mevalonic acid is used to produce (R)-5-phosphomevalonic acid.
7-dehydrodesmosterol is used to produce desmosterol [PMID 9465114, 10329655, 11111101]; cholesta-5,7-dien-3beta-ol.
24,25-dihydrolanosterol is used to produce lanosterol.
3-Keto-4-methylzymosterol is used to produce 4alpha-methylzymosterol.
Each of ACAT1, ACAT2 controls production of Coenzyme A, acetoacetyl-CoA, acetyl-CoA.
CYP51A1 controls production of 4,4-dimethyl-5alpha-cholesta-8,14,24-trien-3beta-ol [PMID 2007571, 3771545, 8619637, 11969204, 20149798]; formic acid.
DHCR24 controls production of 4,4-Dimethyl-5a-cholesta-8-en-3b-ol, 5alpha-cholesta-7,24-dien-3beta-ol, 7-dehydrodesmosterol, cholesta-5,7-dien-3beta-ol, desmosterol, lanosterol; cholesterol [PMID 6833883, 11519011, 17015489, 17984220, 18216769, 19520779 and 2 more]; 5alpha-cholest-8-en-3beta-ol [PMID 11519011, 14404284, 17984220, 19520779, 19520780, 26114596]; 5alpha-cholest-7-en-3beta-ol [PMID 3037232, 11519011, 17984220, 19520779, 19520780]; 24,25-dihydrolanosterol [PMID 1577721, 3356951, 3746668, 14404284, 23050906, 24095826].
EBP controls production of cholesterol; 5alpha-cholesta-7,24-dien-3beta-ol [PMID 2422166, 9894009, 10391218, 10391219, 12133002]; 5alpha-cholest-8-en-3beta-ol [PMID 11111101].
FDFT1 controls production of squalene [PMID 1318747, 7864626, 10896663].
Each of FDPS, GGPS1 controls production of geranyl diphosphate [PMID 9741684, 10026212, 16684881, 33246356]; 2-trans,6-trans-farnesyl diphosphate.
HMGCR controls production of Coenzyme A, mevalonic acid.
HMGCS2 controls production of Coenzyme A; (3S)-3-hydroxy-3-methylglutaryl-CoA [PMID 1358203, 7893153, 11479731].
HSD17B7 controls production of 4alpha-methylzymosterol [PMID 12829805].
IDI1 controls production of prenyl diphosphate [PMID 8806705]; isopentenyl diphosphate.
LIPA controls production of cholesteryl ester, water.
LSS controls production of lanosterol [PMID 5918048, 8593458, 14766201, 17925399, 17925400, 18830876 and 1 more].
MSMO1 controls production of 4a-Carboxy-4b-methyl-5a-cholesta-8,24-dien-3b-ol.
MVD controls production of isopentenyl diphosphate.
MVK controls production of (R)-5-phosphomevalonic acid.
NSDHL controls production of 3-Keto-4-methylzymosterol.
PMVK controls production of (R)-5-diphosphomevalonic acid [PMID 6833883, 11111079, 14729858, 16519518, 17015489, 18216769].
SC5D controls production of 5alpha-cholest-7-en-3beta-ol; cholesta-5,7-dien-3beta-ol [PMID 10344195, 10786622, 12189593, 12812989, 14404284, 26114596].
SOAT1 controls production of water; cholesteryl ester [PMID 8049197, 8407899, 9756920, 10438503, 11584272, 15850387 and 2 more].
SQLE controls production of (S)-2,3-epoxysqualene [PMID 10666321].
TM7SF2 controls production of 14-demethyllanosterol [PMID 12618959, 16784888].
Coenzyme A reacts with acetoacetyl-CoA.
acetoacetyl-CoA reacts with acetyl-CoA, water.
acetyl-CoA reacts with water.
hexadecanoic acid reacts with cholesterol.
prenyl diphosphate reacts with isopentenyl diphosphate.
isopentenyl diphosphate reacts with geranyl diphosphate.